hsa-miR-619-3p
Homo sapiens, miRTarBase

Content: experimentally tested microRNA to target interactions; genes are those of the organism named

Weak evidence from HITS-CLIP, PMID 19536157 (1):
- CRAMP1 (cramped chromatin regulator 1)

Weak evidence from HITS-CLIP, PMID 23313552 (5):
SUMO2, SSR2, ICOSLG, ZNF154, PTPRF

Weak evidence from HITS-CLIP, PMID 23824327 (8):
- TGFB2 (transforming growth factor beta 2)
- SIGLEC14 (sialic acid binding Ig like lectin 14)
- MBL2 (mannose binding lectin 2)
- RNF128 (ring finger protein 128)
- ZNF766 (zinc finger protein 766)
- ZNF674 (zinc finger protein 674)
- IRGQ (immunity related GTPase Q)
- RNF216 (ring finger protein 216)

Weak evidence from PAR-CLIP, PMID 20371350 (6):
- PRRC2C (proline rich coiled-coil 2C)
- LCOR (ligand dependent nuclear receptor corepressor)
- LIMS1 (LIM zinc finger domain containing 1)
- DNAJC24 (DnaJ heat shock protein family (Hsp40) member C24)
- RBPJ (recombination signal binding protein for immunoglobulin kappa J region)
- CCDC47 (coiled-coil domain containing 47)

Weak evidence from PAR-CLIP, PMID 21572407 (3):
SUOX, ZNF449, COCH

Weak evidence from PAR-CLIP, PMID 22012620 (3):
- PRSS42P (serine protease 42, pseudogene)
- CLCC1 (chloride channel CLIC like 1)
- KCTD10 (potassium channel tetramerization domain containing 10)

Weak evidence from PAR-CLIP, PMID 22100165 (2):
LRWD1 RBM7

Weak evidence from PAR-CLIP, PMID 23446348 (17):
- ALOX5AP (arachidonate 5-lipoxygenase activating protein)
- CDK19 (cyclin dependent kinase 19)
- CLEC4E (C-type lectin domain family 4 member E)
- CRK (CRK proto-oncogene, adaptor protein)
- HOXB6 (homeobox B6)
- KCNMB1 (potassium calcium-activated channel subfamily M regulatory beta subunit 1)
- LYRM7 (LYR motif containing 7)
- MTRNR2L1 (MT-RNR2 like 1 (pseudogene))
- MTRNR2L4 (MT-RNR2 like 4 (pseudogene))
- MTRNR2L7 (MT-RNR2 like 7 (pseudogene))
- PARP1 (poly(ADP-ribose) polymerase 1)
- PTP4A2 (protein tyrosine phosphatase 4A2)
- SAR1A (secretion associated Ras related GTPase 1A)
- SLC39A10 (solute carrier family 39 member 10)
- SRPK1 (SRSF protein kinase 1)
- SSBP2 (single stranded DNA binding protein 2)
- WBP2 (WW domain binding protein 2)

Weak evidence from PAR-CLIP, PMID 23592263 (7):
- SMARCD1 (SWI/SNF related BAF chromatin remodeling complex subunit D1)
- KLF13 (KLF transcription factor 13)
- ATP5MJ (ATP synthase membrane subunit j)
- E2F2 (E2F transcription factor 2)
- TSEN34 (tRNA splicing endonuclease subunit 34)
- CALM2 (calmodulin 2)
- EFNA1 (ephrin A1)

Weak evidence from PAR-CLIP, PMID 24398324 (2):
- ZBTB34 (zinc finger and BTB domain containing 34)
- BTG2 (BTG anti-proliferation factor 2)

Weak evidence from PAR-CLIP, PMID 26701625 (4):
CDKN1A, GMEB2, PPP2R5D, RBM38

Weak evidence from PAR-CLIP, PMID 27292025 (9):
BRIP1 CAB39 CBFA2T2 CDC34 MTRNR2L11 NEK3 NUP205 SLC10A6 YWHAB
